MNXR205353: reaction in the MetaNetX namespace

Reaction: 3-oxo-(13Z)-eicosenoyl-CoA (MNXM1101933) + 5 H(+) (MNXM1) + NADPH (MNXM738702) = (13Z)-3-Hydroxyicos-13-enoyl-CoA (MNXM1554443) + NADP(+) (MNXM5)
Mass and charge balanced.
Compounds:
- 3-oxo-(13Z)-eicosenoyl-CoA (MNXM1101933; chebi:76559), C41H66N7O18P3S, charge -4, SMILES CCCCCC/C=C\CCCCCCCCCC(=O)CC(=O)SCCNC(=O)CCNC(=O)[C@H](O)C(C)(C)COP(=O)([O-])OP(=O)([O-])OC[C@H]1O[C@@H](N2C=NC3=C2N=CN=C3N)[C@H](O)[C@@H]1OP(=O)([O-])[O-]
- H(+) (MNXM1; mnx:PROTON), H, charge 1, SMILES [H+]
- NADPH (MNXM738702; chebi:57783), C21H26N7O17P3, charge -4, SMILES NC(=O)C1=CN([C@@H]2O[C@H](COP(=O)([O-])OP(=O)([O-])OC[C@H]3O[C@@H](N4C=NC5=C4N=CN=C5N)[C@H](OP(=O)([O-])[O-])[C@@H]3O)[C@@H](O)[C@H]2O)C=CC1
- (13Z)-3-Hydroxyicos-13-enoyl-CoA (MNXM1554443; hmdb:HMDB0301348), C41H72N7O18P3S, charge 0, SMILES CCCCCCC=CCCCCCCCCCC(O)CC(=O)SCCNC(=O)CCNC(=O)C(O)C(C)(C)COP(=O)(O)OP(=O)(O)OCC1OC(N2C=NC3=C(N)N=CN=C32)C(O)C1OP(=O)(O)O
- NADP(+) (MNXM5; chebi:58349), C21H25N7O17P3, charge -3, SMILES NC(=O)C1=CC=C[N+]([C@@H]2O[C@H](COP(=O)([O-])OP(=O)([O-])OC[C@H]3O[C@@H](N4C=NC5=C4N=CN=C5N)[C@H](OP(=O)([O-])[O-])[C@@H]3O)[C@@H](O)[C@H]2O)=C1

The same reaction in each source database:
- VMH HMR_2343: h + Nicotinamide adenine dinucleotide phosphate - reduced + 3-Oxo-13-Cis-Eicosenoyl Coenzyme A => Nicotinamide adenine dinucleotide phosphate + 3(S)-Hydroxy-13-Cis-Eicosenoyl Coenzyme A
